Text mining of the figure suggests these Homo sapiens genes: ADIPOR1, ADIPOR2, TLR4, CD36

Caption: Left, ceramide biosynthesis requires saturated fatty acids and palmitate in a four‐step biosynthetic pathway. Intervening in this pathway invariably improves insulin sensitivity in rodents. Inflammatory modulators stimulate this biosynthesis and/or promote the conversion of sphingomyelin back into ceramides. Adiponectin further modulates ceramide levels by controlling its rates of degradation. Right, once ceramide levels rise above a critical threshold level, they antagonize insulin signalling, increase lipid uptake, and inhibit lipid oxidation. These contribute to the tissue dysfunction that underlies metabolic disorders.
Paper: CrossTalk proposal: Intramyocellular ceramide accumulation does modulate insulin resistance. Scott A. Summers, et al. J Physiol. 2016 Jun 15;594(12):3167-3170. PMC4800028, Figure 1
Pathway figure: CrossTalk proposal: Intramyocellular ceramide accumulation does modulate insulin resistance
